Pathway figure: Molecular Genetics of Human Obesity (Leptin–Melanocortin Pathway)
Paper: Nutrigenomics of Obesity: Integrating Genomics, Epigenetics, and Diet–Microbiome Interactions for Precision Nutrition. Anam Farzand, et al. Life (Basel). 2025 Nov;15(11). PMC12653754, F3
Candidate Homo sapiens genes, from OCR of the figure and alias matching: POMC, NPY, UCP1, UCP2, FTO, MC4R, MC3R, LEP, UCP3, LEPR, ADRB1, ADRB2, SIM1, SLC6A14, ADCY3

Caption: Molecular Genetics of Human Obesity (Leptin–Melanocortin Pathway). Leptin (LEP), secreted by adipose tissue, binds to its receptor (LEPR) in the arcuate nucleus of the hypothalamus, leading to activation (*) of POMC neurons and subsequent release of α-MSH. α-MSH binds to MC4R receptors on paraventricular nucleus (PVN) neurons, promoting appetite suppression and increased energy expenditure, and arrows (↑) indicate the direction of signal transduction or biological effect
